Possible Homo sapiens genes, matched automatically to the figure's text: DAP, NOD1, NOD2, TAB2, TAB3, IK, RELB

Caption: NOD1 and NOD2 signaling. Bacteria or their components reach the cytosol by several mechanisms. The interaction between NOD2 and NIK (blue arrows) activates the noncanonical NF-κB pathway (p100/p52-dependent). While binding of PGN to LRR domain of NLRs leads to recruitment of RIP-2 through CARD-CARD interaction (black arrows). Ubiquitination of RIP-2 favors, on the one hand, the activation of the MAPKs p38/JNK, and on the other hand activates IKK complex, which induces the activation of NF-κB.
Paper: Collaborative Action of Toll-Like and Nod-Like Receptors as Modulators of the Inflammatory Response to Pathogenic Bacteria. Javier Oviedo-Boyso, et al. Mediators Inflamm. 2014;2014:432785. PMC4267164, F2
Pathway figure: NOD1 and NOD2 signaling
